Signed pathway graph from BioCarta. Organism: Homo sapiens.

guanosine 5`-triphosphate activates or gives rise to (+) nucleoside diphosphate; HRAS
NF-IL-6/NF-IL-6 is a complex of CEBPB
IL-6/IL-6/IL-6R-alpha/IL-6R-alpha/GP130/GP130 is a complex of IL-6R-alpha/IL-6R-alpha/GP130/GP130, IL6
IL-6/IL-6/IL-6R-alpha/IL-6R-alpha/GP130/GP130/JAKS is a complex of JAKs, IL-6/IL-6/IL-6R-alpha/IL-6R-alpha/GP130/GP130
IL-6/IL-6/IL-6R-alpha/IL-6R-alpha/GP130/GP130/JAKS activates or gives rise to (+) SHC/GRB2/SOS-1; SHP-2/GRB2/SOS-1; STAT3
STAT3/STAT3 is a complex of STAT3
STAT3/STAT3 activates or gives rise to (+) STAT3/STAT3
STAT3/STAT3/STAT3/STAT3 is a complex of STAT3/STAT3
SHP-2/GRB2/SOS-1 activates or gives rise to (+) HRAS
SHC/GRB2/SOS-1 activates or gives rise to (+) HRAS
HRAS activates or gives rise to (+) nucleoside diphosphate

Genes (5): CEBPB, GRB2, HRAS, IL6, STAT3

Pathway: il 6 signaling pathway